Organism: Acidithiobacillus ferrooxidans (strain ATCC 23270 / DSM 14882 / CIP 104768 / NCIMB 8455) (Ferrobacillus ferrooxidans (strain ATCC 23270))

Sub-pathway: L-valine from pyruvate
Step 2 of 4: Ketol-acid reductoisomerase (NADP(+)), gene ilvC (AFE_0747), UniProt B7J643, EC 1.1.1.86
  (2R)-2,3-dihydroxy-3-methylbutanoate + NADP(+) = (2S)-2-acetolactate + NADPH + H(+) [RHEA:22068]
  (2R,3R)-2,3-dihydroxy-3-methylpentanoate + NADP(+) = (S)-2-ethyl-2-hydroxy-3-oxobutanoate + NADPH + H(+) [RHEA:13493]
  Cofactors: Mg(2+)
  Evidence for the pathway: by sequence model

Pathway: L-valine biosynthesis (amino-acid biosynthesis) in Acidithiobacillus ferrooxidans (strain ATCC 23270 / DSM 14882 / CIP 104768 / NCIMB 8455) (Ferrobacillus ferrooxidans (strain ATCC 23270)).
